Type: synthetic organic

Targets:
1. CoV 3C-like (main) protease (inhibitor, inhibition; pIC50 7.2; sars-cov-2; PMID 34347470)
2. CoV 3C-like (main) protease (inhibitor, inhibition; pIC50 7.7; sars-cov; PMID 34347470)

Ligand: CCF981